Pathway: coenzyme A biosynthesis
Organism: Streptococcus suis (strain 98HAH33)

Class: Cofactor biosynthesis

Sub-pathway: CoA from (R)-pantothenate
Step 1 of 5: Pantothenate kinase, gene coaA (SSU98_1099), UniProt A4W1L8, EC 2.7.1.33
  (R)-pantothenate + ATP = (R)-4'-phosphopantothenate + ADP + H(+) [RHEA:16373]
  Location: Cytoplasm
  Evidence for the pathway: by sequence model
Step 4 of 5: Phosphopantetheine adenylyltransferase, gene coaD (SSU98_1689), UniProt A4W3A8, EC 2.7.7.3
  (R)-4'-phosphopantetheine + ATP + H(+) = 3'-dephospho-CoA + diphosphate [RHEA:19801]
  Cofactors: Mg(2+)
  Location: Cytoplasm
  Evidence for the pathway: by sequence model
